Ortholog: osmotically inducible lipoprotein OsmE
KEGG ortholog K04064
Symbol: osmE

## Genes in model organisms
* Escherichia coli K-12 MG1655: osmE
* Pseudomonas aeruginosa PAO1: osmE
